Curated chemical-gene interactions, Comparative Toxicogenomics Database
Organism: Mus musculus

The compound results in increased activity of protein:
- Nr1i3 (PMID 15802384)

Compound: cerivastatin (MeSH C086276)
